MNXR104796: Tetrathionate exchange

Reaction: tetrathionate [side 1] = tetrathionate [side 2]
Mass and charge balanced. Transport between compartments.
Compounds:
- tetrathionate (MNXM1781; chebi:15226), O6S4, charge -2, SMILES O=S(=O)([O-])SSS(=O)(=O)[O-]

The same reaction in each source database:
- BiGG EX_tet_e (Tetrathionate exchange): Tetrathionate [model boundary] = Tetrathionate [extracellular]
- BiGG TETtex (Tetrathionate transport via diffusion extracellular to periplasm): Tetrathionate [periplasm] = Tetrathionate [extracellular]
